MNXR203871: reaction in the MetaNetX namespace

Reaction: 15, 31-O-Didesmethyl-tacrolimus (MNXM1560249) [side 1] = 15, 31-O-Didesmethyl-tacrolimus (MNXM1560249) [side 2]
Mass and charge balanced. Transport between compartments.

The same reaction in each source database:
- VMH 1531TACRitr: 15, 31-O-Didesmethyl-tacrolimus [endoplasmic reticulum] => 15, 31-O-Didesmethyl-tacrolimus [cytosol]
- VMH 1531TACRtev: 15, 31-O-Didesmethyl-tacrolimus [cytosol] => 15, 31-O-Didesmethyl-tacrolimus [extracellular]
